MNXR137833: probable FAD-dependent monooxygenase

Reaction: FADH2 (MNXM1105762) + 2-heptyl-4(1H)-quinolone (MNXM1364574) + 2 H(+) (MNXM1) + O2 (MNXM735438) = FAD (MNXM1364149) + 2-heptyl-3-hydroxy-4(1H)-quinolone (MNXM14242) + H2O (WATER)
Mass and charge balanced.
Compounds:
- FADH2 (MNXM1105762; chebi:58307), C27H33N9O15P2, charge -2, SMILES CC1=CC2=C(C=C1C)N(C[C@H](O)[C@H](O)[C@H](O)COP(=O)([O-])OP(=O)([O-])OC[C@H]1O[C@@H](N3C=NC4=C3N=CN=C4N)[C@H](O)[C@@H]1O)C1=C(N2)C(=O)NC(=O)N1
- 2-heptyl-4(1H)-quinolone (MNXM1364574; chebi:62219), C16H21NO, charge 0, SMILES CCCCCCCC1=CC(=O)C2=CC=CC=C2N1
- H(+) (MNXM1; mnx:PROTON), H, charge 1, SMILES [H+]
- O2 (MNXM735438; chebi:15379), O2, charge 0, SMILES O=O
- FAD (MNXM1364149; chebi:57692), C27H33N9O15P2, charge 0, SMILES CC1=CC2=C(C=C1C)N(C[C@H](O)[C@H](O)[C@H](O)COP(=O)(O)OP(=O)(O)OC[C@H]1O[C@@H](N3C=NC4=C3N=CN=C4N)[C@H](O)[C@@H]1O)C1=NC(=O)NC(=O)C1=N2
- 2-heptyl-3-hydroxy-4(1H)-quinolone (MNXM14242; chebi:29472), C16H21NO2, charge 0, SMILES CCCCCCCC1=C(O)C(=O)C2=C(C=CC=C2)N1
- H2O (WATER; mnx:WATER), H2O, charge 0, SMILES [H]O[H]

The same reaction in each source database:
- ModelSEED rxn13925 (probable FAD-dependent monooxygenase; PQSs): O2 + FADH2 + 2-heptyl-4-quinolone = H2O + FAD + 2-heptyl-3-hydroxy-4-quinolone
